Pathway figure: Representation of genes/pathways/transcription factors identified from host–pathogen interaction during aflatoxin production
Paper: Transcriptome Analysis Identified Coordinated Control of Key Pathways Regulating Cellular Physiology and Metabolism upon Aspergillus flavus Infection Resulting in Reduced Aflatoxin Production in Groundnut. Pooja Soni, et al. J Fungi (Basel). 2020 Dec;6(4):370. PMC7767264, Figure 4
Automatic matches of the figure's words to Homo sapiens gene names (unchecked): NPR1, MYB, ERF

Caption: Representation of genes/pathways/transcription factors identified from host–pathogen interaction during aflatoxin production. This pathway has added an understanding of gene regulation and regulatory networks at the gene expression level. The genes/proteins/pathways/resistant factors illustrated represent the crop resistant factors that control AP contamination. The components represented in red color are the important genes and transcription factors enriched in our study. In brief, the first host–pathogen interaction occurs at the seed coat, wax and cutin which provide the first layer of defense against A. flavus. At the initial stage, nucleotide-binding site and leucine-rich repeats (NBS-LRR), elicitors and oxylipins play an important role in host–pathogen interactions. Transcription factors such as WRKY, bHLH, MYB, ERF, ARF trigger JA, SA and phenyl propanoid biosynthesis pathways to evoke defense responsive mechanism against A. flavus. In this defense responsive mechanism, PR proteins, linoleate 9S-lipoxygenase 1 protein (LOX) genes, secondary metabolites like anthocyanin, chalcone, phytoalexin compounds like resveratrol synthase/stilbene synthase are expressed during infection and play an important role at the second level of resistance mechanism. Abbreviations: JA—Jasmonic acid; SA—Salicyclic acid; ROS—Reactive oxygen species; PR—pathogenesis-related proteins; MAPK—Mitogen activated protein kinases; AFB1—aflatoxin B1; SOD—superoxide dismutase; Transcription factors—NAC (NAM, ATAF1/2 and CUC2 domain proteins), ERF—Ethylene responsive factors; NPR-1.
